Molecular mechanisms of p53 loss of heterozygosity in breast cancer in response to DNA damage
Irradiation induces p53 loss of heterozygosity in breast cancer expressing mutant p53. Amr Ghaleb, et al. Commun Biol. 2019;2:436. PMC6881331, F7

Molecular mechanisms of p53 loss of heterozygosity in breast cancer in response to DNA damage. Proposed model for the role of mutp53 in promoting tumorigenesis. Following DNA damage, p53 expression is induced. Wtp53 would induce cell-cycle arrest and suppression of the mTOR pathway. On the other hand, mutp53 would promote cell-cycle progression with unrepaired DNA, LOH and cell survival via activation of the mTOR pathway through HSF1-HS90 axis, eventually leading to genomic instability, tumor progression, and metastasis.

Possible Homo sapiens genes, matched automatically to the figure's text: ERBB2, MTOR, HSF1
